Relations of Homo sapiens TREM1 in Comparative Toxicogenomics Database, through Pathway Commons
Gene-to-gene relations here were derived automatically, often by joining two papers through a shared chemical. They need not mean that one gene acts on the other.

TREM1 is affected by 1-chloro-2,4-dinitrobenzene [PMID 33774146]; 3,3',5,5'-tetrabromobisphenol A [PMID 25461914]; CGP 52608 [PMID 28238834]; Nicotine [PMID 23825647]; Phosphorus [PMID 17715259]; Selenium [PMID 21481475]; all-trans-retinoic acid [PMID 33167477]; amphotericin B [PMID 28534445]; benzo[a]pyrene [PMID 22316170, 27901495]; cadmium atom [PMID 21481475]; calcitriol [PMID 26485663]; crocidolite asbestos [PMID 23634900]; curcumin [PMID 17198877]; cyclosporin A [PMID 25562108, 33631201]; diallyl disulfide [PMID 36758788]; doxorubicin [PMID 29803840]; kojic acid [PMID 16595896]; naphthoquinone [PMID 23811387]; nickel dichloride [PMID 33774146]; ozone [PMID 23033980, 35430440]; paricalcitol [PMID 17715259]; silicon dioxide [PMID 21602193, 22431001, 23221170, 25351596]; sodium arsenite [PMID 29301061, 37682722]; sulforaphane [PMID 26833863]; zinc sulfate [PMID 12756304].
TREM1 is in a complex with RORA.